Organism: Saccharomyces cerevisiae S288C
Source: YHTP2008, clusters from affinity purification and mass spectrometry

Subunits:
- NUC1
- TRZ1
- YMR099C

Complex: High-throughput cluster 166